Pathway figure: Macrophage function by polyamine synthesis
Paper: The Role of Polyamines in the Regulation of Macrophage Polarization and Function. Yvonne L. Latour, et al. Amino Acids. ;52(2):151-160. PMC6812587, F2
Candidate Homo sapiens genes, from OCR of the figure and alias matching: NOS2, ARG1, ARG2, SRM, SMOX, SMS, ATG5
Candidate Mus musculus genes, from OCR of the figure and alias matching: Nos2, Arg1, Arg2, Srm, Smox, Sms, Atg5

Caption: Regulation of macrophage function by polyamine synthesis. In general, once activated, M1 macrophages metabolize L-arginine by NOS2 to produce NO while M2 macrophages (Mregs, TAMs, MDSCs, M2a) upregulate the ARG1/2-ODC pathway to produce polyamines, however, both retain the ability to change activation states. Putrescine downregulates transcription of M1 genes including Nos2 and spermine inhibits the translation of NOS2, thus hindering an M1 response. Spermine also supports autophagy via ATG5, which inhibits M1 polarization while promoting M2 polarization. In contrast, spermidine upregulates transcription of Nos2 and can both directly and indirectly inhibit tumor growth. TAM survival is mediated by upregulation of ABHD5, which suppresses spermidine by inhibiting translation of spermidine synthase (SRM)
